CDC43, protein geranylgeranyltransferase type I subunit CDC43 (Saccharomyces cerevisiae S288c)
============================================================

Lipid-related gene in the LIPID MAPS Proteome Database (LMP006895). Gene ID 852722. UniProt P18898.

Synonyms: CAL1
Alternate names: protein geranylgeranyltransferase type I subunit CDC43
EC Number: 2.5.1.59
Catalytic Activity: Geranylgeranyl diphosphate + protein-cysteine = S-geranylgeranyl-protein + diphosphate.
Cofactor: Name=Zn(2+); Xref=ChEBI:CHEBI:29105; Evidence={ECO:0000250}; Note=Binds 1 zinc ion per subunit. {ECO:0000250};
Function: Catalyzes the transfer of a geranyl-geranyl moiety from geranyl-geranyl pyrophosphate to proteins having the C-terminal sequence Cys-Ile-Ile-Leu or Cys-Val-Leu-Leu. Acts, among other substrates, on Rho1 and Rho2 and CDC42 proteins. Participates in a RAS-like C-terminal modification of proteins involved in nuclear division and bud growth. It is involved in bud positioning and cell polarity. {ECO:0000269 PubMed:2034682}.
Similarity: Belongs to the protein prenyltransferase subunit beta family. {ECO:0000305}.
Similarity: Contains 4 PFTB repeats. {ECO:0000305}.
Subunit: Heterodimer of an alpha and a beta subunit.
GO function: CAAX-protein geranylgeranyltransferase activity (IDA); protein geranylgeranyltransferase activity (IDA); zinc ion binding (ISS)
GO process: cellular calcium ion homeostasis (TAS); establishment of cell polarity (TAS); protein geranylgeranylation (IDA); small GTPase mediated signal transduction (TAS)
GO component: CAAX-protein geranylgeranyltransferase complex (IDA); intracellular (TAS)
Domains: Prenyltransferase/squalene oxidase; Terpenoid cyclases/protein prenyltransferase alpha-alpha toroid